Organisms with evidence: Trichoderma reesei, Pseudomonas fluorescens, Clostridium beijerinckii, Arabidopsis thaliana, Escherichia coli str. K-12 substr. MG1655, Lactococcus lactis subsp. lactis, Limosilactobacillus fermentum, Klebsiella pneumoniae, Nicotiana tabacum, Bifidobacterium longum, Streptococcus mutans, Eimeria tenella, Mycoplasmoides pneumoniae M129, Ectocarpus siliculosus
Source: MetaCyc
The source copy stores no step order; order and directions below are inferred from shared metabolites.

Steps:
1. NAD+ + D-mannitol <=> keto-D-fructose + NADH + H+ (EC 1.1.1.67)
   enzyme: D-mannitol 2-dehydrogenase, gene not recorded
   enzyme: D-mannitol 2-dehydrogenase [Trichoderma reesei], encoded by lxr1 (M419DRAFT_121678)
   enzyme: D-mannitol 2-dehydrogenase [Pseudomonas fluorescens], encoded by mtlD
   follows step 5
2. keto-D-fructose => β-D-fructofuranose (spontaneous)
3. β-D-fructofuranose + ATP => H+ + β-D-fructofuranose 6-phosphate + ADP (EC 2.7.1.4)
   enzyme: fructokinase [Clostridium beijerinckii], encoded by scrK (Q9ZHJ6)
   enzyme: fructokinase [Arabidopsis thaliana], encoded by HXK1 (At4g29130)
   enzyme: fructokinase [Escherichia coli], encoded by mak (b0394); cofactors: Mg2+; inhibited by D-mannosamine (competitive); located in cytosol
   enzyme: fructokinase, gene not recorded; inhibited by β-D-fructofuranose 6-phosphate (noncompetitive), D-fructose, ADP
   enzyme: fructokinase, gene not recorded (protein fructokinase-Ia); cofactors: K+; inhibited by D-fructose
   enzyme: fructokinase, gene not recorded
   enzyme: fructokinase [Lactococcus lactis], encoded by Q09124; cofactors: Mg2+
   enzyme: fructokinase, gene not recorded; inhibited by D-fructose, β-D-fructofuranose 6-phosphate (noncompetitive)
   enzyme: fructokinase [Lactobacillus fermentum], encoded by fruK (Q8KMQ5)
   enzyme: fructokinase, gene not recorded (protein fructose kinase); inhibited by β-D-fructofuranose 6-phosphate (noncompetitive), D-fructose
   enzyme: fructokinase [Klebsiella pneumoniae], encoded by scrK (P26420); located in cytosol
   enzyme: ATP:D-fructose 6-phosphotransferase [Nicotiana tabacum], encoded by Hxk2 (Q6Q8A5); located in chloroplast stroma
   enzyme: fructokinase [Bifidobacterium longum], encoded by frk
4. H+ + β-D-fructofuranose 6-phosphate + NADH <=> D-mannitol 1-phosphate + NAD+ (EC 1.1.1.17)
   enzyme: mannitol-1-phosphate 5-dehydrogenase [Streptococcus mutans], encoded by mtlD (SMU_1182); inhibited by ATP (allosteric), β-D-fructofuranose 6-phosphate
   enzyme: mannitol-1-phosphate 5-dehydrogenase [Escherichia coli], encoded by mtlD (b3600); located in cytosol
   enzyme: mannitol-1-phosphate 5-dehydrogenase [Eimeria tenella], encoded by M1PDH (O96437); inhibited by nitrophenide (irreversible)
   enzyme: mannitol-1-phosphate 5-dehydrogenase [Mycoplasma pneumoniae], encoded by mtlD (MPN_652)
5. H2O + D-mannitol 1-phosphate => phosphate + D-mannitol (EC 3.1.3.22)
   enzyme: mannitol-1-phosphatase [Escherichia coli], encoded by hxpA (b2293), hxpB (b1727); located in cytosol
   enzyme: mannose-1-phosphate phosphatase, gene not recorded; inhibited by EDTA
   enzyme: mannitol-1-phosphatase [Eimeria tenella], encoded by AF032462 (O43980); inhibited by fluoride, diethylpyrocarbonate
   enzyme: mannitol-1-phosphatase [Ectocarpus siliculosus], encoded by M1Pase2 (D8LC90); located in cytosol

Genes (14): lxr1, mtlD, scrK, HXK1, mak, Q09124, fruK, Hxk2, frk, M1PDH, hxpA, hxpB, AF032462, M1Pase2

The pathway described above is: mannitol cycle

Identifier: PWY-6531
Pathway class: Alditol Degradation
Expected taxonomic range: Phaeophyceae; Apicomplexa
Key reactions: mannitol-1-phosphate 5-dehydrogenase; mannose-1-phosphate phosphatase
